1,6,7-trihydroxy-2-methylanthraquinone (cpd25763) in ModelSEED biochemistry

formula C15H10O5, charge 0, mass 270.0; SMILES Cc1ccc2c(O)c3c(c(O)c2c1O)=CC(=O)C(=O)C=3; InChIKey CZDSYHNGECZRDR-UHFFFAOYSA-N

MetaCyc CPD-9625

Consumed in:
- 1,6,7-trihydroxy-2-methylanthraquinone => 1,6,7,8-tetrahydroxy-2-methylanthraquinone (rxn28425)
- 1,6,7-trihydroxy-2-methylanthraquinone => 1,7-dihydroxy-6-methoxy-2-methylanthraquinone (rxn28432)